Receptor: Mmp2
Organism: Mus musculus
Protein name: 72 kDa type IV collagenase

Ligands in cell-cell communication lists:
- Timp2 (Metalloproteinase inhibitor 2): listed by ConnectomeDB2025, Ding 2016; inferred from the human pair; PMID 12755684, 14631378
- Timp3 (Metalloproteinase inhibitor 3): listed by ConnectomeDB2025, Ding 2016; inferred from the human pair; PMID 10196161
- Col1a1 (Collagen alpha-1(I) chain): listed by Ding 2016
- Tgfb1 (Transforming growth factor beta-1 proprotein): listed by Ding 2016